Exchange/demand reaction in an organism that the file does not name
Subsystem of OptFlux repository model Nmb_iTM560, a genome-scale metabolic model of an organism that the file does not name. It holds 3 reactions.
The model file names no subsystems; reactions are grouped by the subsystem or pathway that their identifiers have in BiGG, VMH, KEGG or MetaCyc, so a group may be only a fragment of its pathway.

1. DM_4HBA
   4-Hydroxy-benzyl alcohol [cytosol] -> M_4hba_b_xt [extra_organism]

2. DM_5DRIB
   5'-deoxyribose [cytosol] -> M_5drib_b_xt [extra_organism]

3. DM_AMOB
   S-Adenosyl-4-methylthio-2-oxobutanoate [cytosol] -> M_amob_b_xt [extra_organism]